Reaction: Strictosidine aglycone <-> Dialdehyde (SABIO-RK)
Pathways: Biosynthesis of secondary metabolites; Indole alkaloid biosynthesis; Metabolic pathways
KEGG Reaction: R05844